A compound

## Properties
Formula: C6H9NO
Exact mass: 111.0684
Mol weight: 111.14

Name of this compound: N-Vinyl-2-pyrrolidone
KEGG compound C19548
Also called: 1-Ethenyl-2-pyrrolidinone

## Cross-references
CAS: 88-12-0
PubChem: 124490220
ChEBI: 82551
